Reaction: glutathione:glutathionylaminopropylcadaverine ligase (ADP-forming)
KEGG reaction R08355

Equation
ATP + Glutathione + Glutathionylaminopropylcadaverine <=> ADP + Orthophosphate + Homotrypanothione

Compounds
* ATP (C00002, C10H16N5O13P3)
* ADP (C00008, C10H15N5O10P2)
* Orthophosphate (C00009, H3PO4)
* Glutathione (C00051, C10H17N3O6S)
* Glutathionylaminopropylcadaverine (C16566, C18H36N6O5S)
* Homotrypanothione (C16567, C28H51N9O10S2)

Substrate-product pairs
* ATP / ADP (RC00002)
* Glutathione / Homotrypanothione (RC00090)
* Glutathionylaminopropylcadaverine / Homotrypanothione (RC00096)

Pathways
* Glutathione metabolism (map00480)

Enzymes
* trypanothione synthase (EC 6.3.1.9)

Orthologs
* trypanothione synthetase/amidase (TRYS, K01833)
